echimidine
organism not stated, Comparative Toxicogenomics Database, MeSH C000615871

Echimidine results in increased expression of mRNA:
- CYP3A4 (PMID 29665350)

Interactions in context:
- echimidine results in increased expression of and results in increased activity of CYP3A4 protein (PMID 29665350)
